Peptidoglycan biosynthesis in Rickettsia canadensis (strain McKiel)

Class: Cell wall biogenesis

Member: D-alanine--D-alanine ligase, gene ddl (A1E_01430), UniProt A8EXZ8, EC 6.3.2.4
  2 D-alanine + ATP = D-alanyl-D-alanine + ADP + phosphate + H(+) [RHEA:11224]
  Cofactors: Mg(2+), Mn(2+)
  Location: Cytoplasm
  Evidence for the pathway: by sequence model
Member: Phospho-N-acetylmuramoyl-pentapeptide-transferase, gene mraY (A1E_01855), UniProt A8EY83, EC 2.7.8.13
  UDP-N-acetyl-alpha-D-muramoyl-L-alanyl-gamma-D-glutamyl-meso-2,6-diaminopimeloyl-D-alanyl-D-alanine + di-trans,octa-cis-undecaprenyl phosphate = di-trans,octa-cis-undecaprenyl diphospho-N-acetyl-alpha-D-muramoyl-L-alanyl-D-glutamyl-meso-2,6-diaminopimeloyl-D-alanyl-D-alanine + UMP [RHEA:28386]
  Cofactors: Mg(2+)
  Location: Cell inner membrane; Multi-pass membrane protein
  Function: Catalyzes the initial step of the lipid cycle reactions in the biosynthesis of the cell wall peptidoglycan: transfers peptidoglycan precursor phospho-MurNAc-pentapeptide from UDP-MurNAc-pentapeptide onto the lipid carrier undecaprenyl phosphate, yielding undecaprenyl-pyrophosphoryl-MurNAc-pentapeptide, known as lipid I.
  Evidence for the pathway: by sequence model
Member: UDP-N-acetylglucosamine 1-carboxyvinyltransferase, gene murA (A1E_01970), UniProt A8EYA6, EC 2.5.1.7
  phosphoenolpyruvate + UDP-N-acetyl-alpha-D-glucosamine = UDP-N-acetyl-3-O-(1-carboxyvinyl)-alpha-D-glucosamine + phosphate [RHEA:18681]
  Location: Cytoplasm
  Function: Cell wall formation. Adds enolpyruvyl to UDP-N-acetylglucosamine.
  Evidence for the pathway: by sequence model
Member: UDP-N-acetylenolpyruvoylglucosamine reductase, gene murB (A1E_01425), UniProt A8EXZ7, EC 1.3.1.98
  UDP-N-acetyl-alpha-D-muramate + NADP(+) = UDP-N-acetyl-3-O-(1-carboxyvinyl)-alpha-D-glucosamine + NADPH + H(+) [RHEA:12248]
  Cofactors: FAD
  Location: Cytoplasm
  Evidence for the pathway: by sequence model
Member: UDP-N-acetylmuramate--L-alanine ligase, gene murC (A1E_01420), UniProt A8EXZ6, EC 6.3.2.8
  UDP-N-acetyl-alpha-D-muramate + L-alanine + ATP = UDP-N-acetyl-alpha-D-muramoyl-L-alanine + ADP + phosphate + H(+) [RHEA:23372]
  Location: Cytoplasm
  Function: Cell wall formation.
  Evidence for the pathway: by sequence model
Member: UDP-N-acetylglucosamine--N-acetylmuramyl-(pentapeptide) pyrophosphoryl-undecaprenol N-acetylglucosamine transferase, gene murG (A1E_03310), UniProt A8EZ14, EC 2.4.1.227
  di-trans,octa-cis-undecaprenyl diphospho-N-acetyl-alpha-D-muramoyl-L-alanyl-D-glutamyl-meso-2,6-diaminopimeloyl-D-alanyl-D-alanine + UDP-N-acetyl-alpha-D-glucosamine = di-trans,octa-cis-undecaprenyl diphospho-[N-acetyl-alpha-D-glucosaminyl-(1->4)]-N-acetyl-alpha-D-muramoyl-L-alanyl-D-glutamyl-meso-2,6-diaminopimeloyl-D-alanyl-D-alanine + UDP + H(+) [RHEA:31227]
  Location: Cell inner membrane; Peripheral membrane protein; Cytoplasmic side
  Evidence for the pathway: by sequence model
